Regulated entity: glutamic acid
Type: small molecule
Organism: Homo sapiens
Identifier: CHEBI:18237

Curated causal relations that act on it:
PFAS (Phosphoribosylformylglycinamidine synthase) up-regulates the quantity of glutamic acid (small molecule) by chemical modification.
  Evidence (PMID 33179964; Homo sapiens): The first two reactions catalyzed by TGART are sequential and produce FGAR, which is then acted upon by the third enzyme in the pathway, formylglycinamidine synthase (PFAS/FGAMS).The transferred ammonia is then used to convert FGAR to FGAM. The FGAMS protein exhibits interesting biophys ical properties and will be covered later in this review. The FGAM produced by FGAMS is then converted into AIR by the AIRS domain of TGART, resulting in a five membered ring closure.

L-glutamine zwitterion (small molecule) up-regulates the quantity of glutamic acid (small molecule) as its precursor.
  Evidence (PMID 33179964; Homo sapiens): The first two reactions catalyzed by TGART are sequential and produce FGAR, which is then acted upon by the third enzyme in the pathway, formylglycinamidine synthase (PFAS/FGAMS).The transferred ammonia is then used to convert FGAR to FGAM. The FGAMS protein exhibits interesting biophys ical properties and will be covered later in this review. The FGAM produced by FGAMS is then converted into AIR by the AIRS domain of TGART, resulting in a five membered ring closure.

SLC1A1 (Excitatory amino acid transporter 3) up-regulates the quantity of glutamic acid (small molecule) by relocalization.
  Evidence (PMID 26687113; Homo sapiens): After release from presynaptic nerve terminals, glutamate is quickly removed from the synaptic cleft by a family of five glutamate transporters, the so-called excitatory amino acid transporters (EAAT1-5).

SLC1A2 (Excitatory amino acid transporter 2) up-regulates the quantity of glutamic acid (small molecule) by relocalization.
  Evidence (PMID 26687113; Homo sapiens): After release from presynaptic nerve terminals, glutamate is quickly removed from the synaptic cleft by a family of five glutamate transporters, the so-called excitatory amino acid transporters (EAAT1-5).

SLC1A3 (Excitatory amino acid transporter 1) up-regulates the quantity of glutamic acid (small molecule) by relocalization.
  Evidence (PMID 26687113; Homo sapiens): After release from presynaptic nerve terminals, glutamate is quickly removed from the synaptic cleft by a family of five glutamate transporters, the so-called excitatory amino acid transporters (EAAT1-5). In glia or in neurons, EAATs mediate the re-uptake of synaptically released glutamate via the coupled co-transport of three Na+, one H+, and one glutamate, in counter-transport to one K+.

SLC1A6 (Excitatory amino acid transporter 4) up-regulates the quantity of glutamic acid (small molecule) by relocalization.
  Evidence (PMID 26687113; Homo sapiens): After release from presynaptic nerve terminals, glutamate is quickly removed from the synaptic cleft by a family of five glutamate transporters, the so-called excitatory amino acid transporters (EAAT1-5).

SLC1A7 (Excitatory amino acid transporter 5) up-regulates the quantity of glutamic acid (small molecule) by relocalization.
  Evidence (PMID 26687113; Homo sapiens): After release from presynaptic nerve terminals, glutamate is quickly removed from the synaptic cleft by a family of five glutamate transporters, the so-called excitatory amino acid transporters (EAAT1-5).

GLUD1 (Glutamate dehydrogenase 1, mitochondrial) down-regulates the quantity of glutamic acid (small molecule) by chemical modification.
  Evidence (PMID 11254391; Bos taurus): Glutamate dehydrogenase is found in all organisms and catalyses the oxidative deamination of l-glutamate to 2-oxoglutarate.

GLUD2 (Glutamate dehydrogenase 2, mitochondrial) down-regulates the quantity of glutamic acid (small molecule) by chemical modification.
  Evidence (PMID 11254391; Bos taurus): Glutamate dehydrogenase is found in all organisms and catalyses the oxidative deamination of l-glutamate to 2-oxoglutarate.

GOT2 (Aspartate aminotransferase, mitochondrial) down-regulates the quantity of glutamic acid (small molecule) by chemical modification.
  Evidence (PMID 31422819; Homo sapiens): Both isoforms [GOT! AND GOT2] catalyze the reversible interconversion of oxaloacetate and glutamate into aspartate and α-ketoglutarate.

GPT2 (Alanine aminotransferase 2) down-regulates the quantity of glutamic acid (small molecule) by chemical modification.
  Evidence (PMID 11863375; Homo sapiens): Alanine aminotransferase (ALT) catalyzes the reversible transamination between alanine and 2-oxoglutarate to form pyruvate and glutamate, and thereby has a key role in the intermediary metabolism of glucose and amino acids. Two ALT isoenzymes are known to exist, but only one ALT gene has been cloned, GPT. In this study, we cloned a homolog of GPT and named it GPT2, and the corresponding protein ALT2

Multiaminoacyl-tRNA synthetase (complex: EEF1E1, EPRS1, DARS1, IARS1, QARS1, RARS1, MARS1, AIMP1, AIMP2, KARS1, LARS1) down-regulates the quantity of glutamic acid (small molecule) by chemical modification.
  Evidence (PMID 28271488; Homo sapiens): Aminoacyl-tRNA synthetases (AARSs) are essential enzymes that specifically aminoacylate one tRNA molecule by the cognate amino acid. In mammals, nine synthetases, those specific for amino acids Arg, Asp, Gln, Glu, Ile, Leu, Lys, Met and Pro, associate into a multi-aminoacyl-tRNA synthetase complex, an association which is believed to play a key role in the cellular organization of translation, but also in the regulation of the translational and nontranslational functions of these enzymes.

SLC25A12 (Electrogenic aspartate/glutamate antiporter SLC25A12, mitochondrial) down-regulates the quantity of glutamic acid (small molecule) by relocalization.
  Evidence (PMID 12084073; Homo sapiens): Aralar1 and citrin are members of the subfamily of calcium-binding mitochondrial carriers and correspond to two isoforms of the mitochondrial aspartate/glutamate carrier (AGC). These proteins are activated by Ca2+ acting on the external side of the inner mitochondrial membrane.

SLC25A13 (Electrogenic aspartate/glutamate antiporter SLC25A13, mitochondrial) down-regulates the quantity of glutamic acid (small molecule) by relocalization.
  Evidence (PMID 12084073; Homo sapiens): Aralar1 and citrin are members of the subfamily of calcium-binding mitochondrial carriers and correspond to two isoforms of the mitochondrial aspartate/glutamate carrier (AGC). These proteins are activated by Ca2+ acting on the external side of the inner mitochondrial membrane.